Adenosylcobalamin biosynthesis in Ralstonia nicotianae (strain ATCC BAA-1114 / GMI1000) (Ralstonia solanacearum)

Class: Cofactor biosynthesis

Member: Cobyric acid synthase, gene cobQ (RSc2390), UniProt Q8XWT0
  Function: Catalyzes amidations at positions B, D, E, and G on adenosylcobyrinic A,C-diamide. NH(2) groups are provided by glutamine, and one molecule of ATP is hydrogenolyzed for each amidation.
  Evidence for the pathway: by sequence model

Sub-pathway: cob(II)yrinate a,c-diamide from sirohydrochlorin (anaerobic route)
Step 6 of 10: Cobalt-precorrin-5B C(1)-methyltransferase, gene cbiD (RSp0622), UniProt Q8XS59, EC 2.1.1.195
  Co-precorrin-5B + S-adenosyl-L-methionine = Co-precorrin-6A + S-adenosyl-L-homocysteine [RHEA:26285]
  Evidence for the pathway: by sequence model

Sub-pathway: adenosylcobalamin from cob(II)yrinate a,c-diamide
Step 7 of 7: Adenosylcobinamide-GDP ribazoletransferase, gene cobS (RSc2396), UniProt Q8XWS4, EC 2.7.8.26
  alpha-ribazole + adenosylcob(III)inamide-GDP = adenosylcob(III)alamin + GMP + H(+) [RHEA:16049]
  alpha-ribazole 5'-phosphate + adenosylcob(III)inamide-GDP = adenosylcob(III)alamin 5'-phosphate + GMP + H(+) [RHEA:23560]
  Cofactors: Mg(2+)
  Location: Cell inner membrane; Multi-pass membrane protein
  Evidence for the pathway: by sequence model
